Organism: Rhodospirillum rubrum (strain ATCC 11170 / ATH 1.1.1 / DSM 467 / LMG 4362 / NCIMB 8255 / S1)

Member: Beta-ketoacyl-[acyl-carrier-protein] synthase III, gene fabH (Rru_A1667), UniProt Q2RTS8, EC 2.3.1.180
  malonyl-[ACP] + acetyl-CoA + H(+) = 3-oxobutanoyl-[ACP] + CO2 + CoA [RHEA:12080]
  Location: Cytoplasm
  Evidence for the pathway: by sequence model

Pathway: fatty acid biosynthesis (lipid metabolism) in Rhodospirillum rubrum (strain ATCC 11170 / ATH 1.1.1 / DSM 467 / LMG 4362 / NCIMB 8255 / S1).
